Pathway figure: Hidden half comes into the spotlight: Peeking inside the black box of root developmental phases
Paper: The hidden half comes into the spotlight: Peeking inside the black box of root developmental phases. João Antonio Siqueira, et al. Plant Commun. 2022 Jan 10;3(1):100246. PMC8760039, F2

Caption: Pathways that promote root developmental phase transitions in Arabidopsis thaliana.(A) The autonomous pathway appears to promote the root-foraging phase, during which the transcription factor MYB36 mRNA is found only in specific cell types, whereas the MYB36 protein induces genes to promote foraging. Similarly, PLETHORA (PLT) expression varies across root zones and is highest around root stem cells, where differential DNA methylation patterns may promote maximum PLT activity. In these cells, RETINOBLASTOMA-RELATED 1 (RBR1) and SCARECROW (SCR) regulate cell fates around QC cells, promoting de novo formative cell divisions.(B) Mobile elements that move among diverse root cell types constitute the non-autonomous pathway. SHORT-ROOT (SHR) moves from the epidermis to the endodermis, where SHR activates SCR to induce the movement of miR165/6, which in turn suppresses the expression of cell-differentiation regulators to release the root-foraging phase. JACKDAW (JKD) activity around QC cells delimits SHR movement in these cells, whereas the expression of genes encoding GLABRA2 (GL2), CAPRICE (CPC), and WEREWOLF (WER) is regulated by JKD, resulting in the mobility of these three genes to give rise to the epidermis. Overall, the non-autonomous pathway sustains the root-foraging phase (from the middle of the phase), vascular tissue formation, and growth.(C) Hormones are essential to organism development, and an emerging hormonal pathway orchestrates root developmental phases. Thus, opposing gradients of auxin and cytokinin regulate patterns of cell proliferation and differentiation. In the root tip, maximum levels of auxin with jasmonates may induce the transcription factor ETHYLENE RESPONSE FACTOR 109 (ERF109) that in turn activates QC cells to promote stem cell fates, particularly around the root tip. Subsequently, a local auxin maximum at the pericycle cells activates CLASS III HOMEODOMAIN-LEUCINE ZIPPER (HD-ZIP III) transcription factors, and increases in auxin and HD-ZIP IIIs lead to the acquisition of xylem identity. As a consequence, ERF109 activity is upregulated at the transition zone according to the balance of jasmonate and auxin, thereby inducing lateral root (LR) formation. Therefore, the hormonal pathway regulates not only the early and later stages of the foraging phase but also entry into the senescence phase.(D) Roots contain cells that vary markedly in ontogeny and require complex genetic circuits to regulate developmental phases, suggesting a periodic pathway. The condensation of AUXIN RESPONSE FACTOR (ARF) transcription factors in the cytoplasm, where they are inactivated, limits auxin responsiveness. Similarly, cyclic cell death of epidermal cells in the transition zone results in periodic LR induction. Meanwhile, the GNOM protein, a vesicle trafficking regulator, is repressed by ARF-GTP ACTIVATING PROTEIN DOMAIN (AGD3), and both proteins regulate the balance between esterification and de-esterification, orienting the turnover of pectin esterification. In the oscillation zone, a root clock is established through a competitive interaction between GNOM and AGD3 that orients the functionality of the LR clock to promote the root-foraging phase. Taken together, evidence suggests that the periodic pathway regulates the overall phases of root development from early until late cell development.
